# Non-canonical polycomb repressive complex 1.1, RING1-PCGF1-YAF2 variant
Organism: Homo sapiens
Complex Portal accession: CPX-7561
Also called: ncPRC1.1 complex; Non-canonical PRC1 complex

E3 ubiquitin-protein ligase that acts as a transcriptional repressor by mediating the monoubiquitination of Lys-119 of histone H2A, compacting chromatin, stalling RNA polymerase II and transcriptionally silencing genes critical for development. KDM2B contributes to generic genomic localization of this complex variant around promoters and other loci enriched for unmethylated CpG islands.

Properties: The RING1 and PCGF component associate through extensive contacts between partially hydrophilic surfaces of their RING fingers, forming a heterodimeric RING ubiquitin ligase. The RYBP/YAF2 subunit appears to play an important role in stimulating the E3 ubiquitin ligase activity of RING1

Gene Ontology: chromatin (GO:0000785); heterochromatin formation (GO:0031507); PRC1 complex (GO:0035102); negative regulation of DNA-templated transcription (GO:0045892); histone ubiquitin ligase activity (H2A-K119 specific) (GO:0140862)

Components:
- SKP1 (S-phase kinase-associated protein 1, UniProt P63208)
- RING1 (E3 ubiquitin-protein ligase RING1, UniProt Q06587)
- BCOR (BCL-6 corepressor, UniProt Q6W2J9)
- YAF2 (YY1-associated factor 2, UniProt Q8IY57)
- KDM2B (Lysine-specific demethylase 2B, UniProt Q8NHM5)
- PCGF1 (Polycomb group RING finger protein 1, UniProt Q9BSM1)

EC: 2.3.2.27
Evidence: biological system reconstruction evidence based on inference from background scientific knowledge used in manual assertion (ECO:0005547)
References: PMID 27568929, PMID 33202645, PMID 34680880, PMID 22325352